Caption: Acetyl-CoA and acetoacetyl-CoA catalyzed by 3-hydroxy-3-methylglutaryl CoA synthase (HMGS) are converted to 3-hydroxy-3-methylglutaryl-CoA (HMG-CoA), which is then converted to mevalonate through the action of HMG-CoA reductase (HMGR) and the cofactor NADPH. This reaction is the rate-limiting step for cholesterol synthesis, and statins are a substrate for HMG-CoA reductase. Through a series of reactions, mevalonate is converted to farnesyl pyrophosphate (FPP) by farnesyl pyrophosphate synthase (FPPS). FPP is a key branch point for synthesis of geranylgeranyl pyrophosphate (GGPP), cholesterol, ubiquinone, and dolichol. Both FPP and GGPP are required for prenylation of GTP-binding proteins such as Rho, Rac, and Ras, enabling those proteins to be inserted in membranes. FPP is also the precursor of squalene. Conversion of squalene to cholesterol requires over 19 reactions. Cholesterol is subsequently converted to oxysterols such as 24S-hydroxycholesterol and 25S-hydroxycholesterol.
Paper: Cholesterol as a Causative Factor in Alzheimer Disease: A Debatable Hypothesis. W. Gibson Wood, et al. J Neurochem. ;129(4):559-572. PMC3999290, F1
Pathway figure: Cholesterol as a Causative Factor in Alzheimer Disease: A Debatable Hypothesis
